Relations of Homo sapiens STX12 in Comparative Toxicogenomics Database, through Pathway Commons
Pathway Commons computed the links between genes from records about chemicals. Many just mean that two genes share a chemical or a treatment in the cited papers.

STX12 has its expression controlled by INS [PMID 28628672].
STX12 is affected by (-)-demecolcine [PMID 23649840]; 2-methylcholine [PMID 21179406]; 3-isobutyl-1-methyl-7H-xanthine [PMID 28628672]; Arsenic [PMID 25304211]; Bisphenol B [PMID 34186270]; FR900359 [PMID 37730182]; Lactic Acid [PMID 30851411]; Vincristine [PMID 23649840]; all-trans-retinoic acid [PMID 33167477]; aristolochic acid A [PMID 33212167]; atrazine [PMID 22378314, 25929836]; benzo[a]pyrene [PMID 27901495]; bisphenol A [PMID 28628672]; bortezomib [PMID 20977926]; cadmium dichloride [PMID 24527689]; caffeine [PMID 35688186]; cyclosporin A [PMID 25562108]; dexamethasone [PMID 28628672]; dicrotophos [PMID 28302478]; ethyl methanesulfonate [PMID 23649840]; formaldehyde [PMID 23649840]; indometacin [PMID 28628672]; ivermectin [PMID 32959892]; lead(0) [PMID 31636367]; methyl methanesulfonate [PMID 23649840].
STX12 is affected by paracetamol [PMID 22230336, 33387578]; potassium chromate [PMID 22714537]; rigosertib [PMID 22351695]; sodium arsenite [PMID 28589171]; trichostatin A [PMID 28542535]; urethane [PMID 28818685]; valproic acid [PMID 24935251].